OptFlux repository model iCyp752: genome-scale metabolic model of an organism that the file does not name

The model has 1172 reactions, 1133 metabolites and 752 genes. Metabolites by compartment: cytosol 987, periplasm 72, extracellular 57, thylakoid Lumen 9, carboxysome 8.
The model file names no subsystems; reactions are grouped by the subsystem or pathway that their identifiers have in BiGG, VMH, KEGG or MetaCyc, so a group may be only a fragment of its pathway.

Subsystems (reactions, genes):
- Reactions with no subsystem: 264, 155
- Transport: 119, 87
- Pyrimidine metabolism: 56, 31
- Exchange and demand reactions: 56, 0
- Porphyrin and chlorophyll metabolism: 54, 49
- Purine metabolism: 53, 43
- Fatty acid biosynthesis: 38, 22
- Arginine and proline metabolism: 21, 16
- Aminoacyl-tRNA biosynthesis: 19, 23
- Glycolysis / Gluconeogenesis: 18, 20
- Metabolism of xenobiotics by cytochrome P450: 18, 3
- Alanine, aspartate and glutamate metabolism: 17, 18
- Amino sugar and nucleotide sugar metabolism: 17, 13
- Phenylalanine, tyrosine and tryptophan biosynthesis: 17, 16
- Carotenoid biosynthesis: 16, 6
- Folate biosynthesis: 16, 18
- Valine, leucine and isoleucine biosynthesis: 16, 10
- Cysteine and methionine metabolism: 15, 14
- Terpenoid backbone biosynthesis: 14, 9
- Glycine, serine and threonine metabolism: 13, 14
- Nicotinate and nicotinamide metabolism: 13, 13
- Pentose phosphate pathway: 13, 14
- Glyoxylate and dicarboxylate metabolism: 12, 18
- Histidine metabolism: 12, 12
- Oxidative Phosphorylation: 12, 36
- Photosynthesis: 11, 56
- Ubiquinone and other terpenoid-quinone biosynthesis: 11, 16
- Pantothenate and CoA biosynthesis: 10, 9
- Pyruvate metabolism: 9, 11
- Lysine biosynthesis: 9, 8
- Riboflavin metabolism: 9, 5
- Tryptophan metabolism: 9, 5
- Glutathione metabolism: 8, 9
- One carbon pool by folate: 8, 7
- Starch and sucrose metabolism: 8, 6
- Flavonoid biosynthesis: 7, 1
- Streptomycin biosynthesis: 6, 8
- Carbon fixation in photosynthetic organisms: 6, 9
- Fructose and mannose metabolism: 6, 8
- Glycerophospholipid metabolism: 5, 4
- Vitamin B6 metabolism: 5, 4
- Galactose metabolism: 4, 4
- Citrate cycle (TCA cycle): 4, 5
- Lipopolysaccharide biosynthesis: 4, 4
- Nitrogen metabolism: 4, 6
- Thiamine metabolism: 4, 4
- Inositol phosphate metabolism: 4, 4
- Tyrosine metabolism: 4, 2
- Biotin metabolism: 3, 3
- D-Glutamine and D-glutamate metabolism: 3, 3
- Glycerolipid metabolism: 3, 3
- Methane metabolism: 3, 4
- Peptidoglycan biosynthesis: 3, 3
- Sulfur metabolism: 3, 3
- Valine, leucine and isoleucine degradation: 3, 1
- Arachidonic acid metabolism: 3, 2
- D-Alanine metabolism: 2, 2
- beta-Alanine metabolism: 2, 2
- Lysine degradation: 2, 2
- Propanoate metabolism: 2, 2
- Taurine and hypotaurine metabolism: 2, 2
- Pentose and glucuronate interconversions: 2, 1
- Sesquiterpenoid and triterpenoid biosynthesis: 2, 1
- Phenylalanine metabolism: 2, 4
- Transport, extracellular: 2, 3
- arsenic detoxification (mammals): 2, 2
- Fatty Acid Degradation: 2, 1
- tetrahydropteridine recycling: 2, 1
- long-chain fatty acid activation: 2, 12
- Butirosin and neomycin biosynthesis: 2, 1
- Sphingolipid metabolism: 2, 1
- C4 photosynthetic carbon assimilation cycle, NAD-ME type: 2, 0
- glycerol degradation I: 2, 0
- Butanoate metabolism: 2, 1
- Carbon fixation pathways in prokaryotes: 1, 2
- superpathway of chorismate metabolism: 1, 2
- hydrogen oxidation II (aerobic, NAD): 1, 5
- hydrogen oxidation III (anaerobic, NADP): 1, 5
- L-lysine biosynthesis I: 1, 1
- superoxide radicals degradation: 1, 1
- (aminomethyl)phosphonate degradation: 1, 1
- pentose phosphate pathway (oxidative branch) I: 1, 1
- iron reduction and absorption: 1, 1
- beta-alanine biosynthesis II: 1, 1
- UREA CYCLE: 1, 2
- pyruvate fermentation to ethanol II: 1, 1
- Glycogen and sucrose metabolism: 1, 1
- rubber biosynthesis: 1, 1
- superpathway of ergosterol biosynthesis I: 1, 1
- arsenate detoxification IV (mycothiol): 1, 1
- NAD de novo biosynthesis IV (anaerobic): 1, 1
- vancomycin resistance I: 1, 1
- Vitamin B12 metabolism: 1, 1
- Polyprenyl Metabolism: 1, 1
- octane oxidation: 1, 12
- superpathway of fatty acid biosynthesis II (plant): 1, 12
- fatty acid salvage: 1, 12
- Drug metabolism - other enzymes: 1, 1
- erythro-tetrahydrobiopterin biosynthesis I: 1, 1
- phenylmercury acetate degradation: 1, 1
- Drug metabolism - cytochrome P450: 1, 3
- succinoglycan biosynthesis: 1, 4
- Penicillin and cephalosporin biosynthesis: 1, 1
- N-Glycan biosynthesis: 1, 2
- lactose degradation II: 1, 1
- Glycosphingolipid biosynthesis - ganglio series: 1, 1
- Selenocompound metabolism: 1, 1
- Linoleic acid metabolism: 1, 1
- Transport, Outer Membrane: 1, 0
- Inorganic Ion Transport and Metabolism: 1, 0
- Transport, periplasmatic: 1, 0
- TCA cycle IV (2-oxoglutarate decarboxylase): 1, 1

Biomass reaction Biomass Formation Dark Phase: 30 H2O + 0.01592 NAD + 0.0005083 NADH + 30.1208 ATP + 0.001715 AMP + 1.286e-05 NADP + 0.0007349 NADPH + 0.14358 L-Alanyl-tRNA + 0.0727646 Asn-tRNA(Asn) + 0.0742772 L-Aspartyl-tRNA(Asp) + 0.01531 UDP-glucose + 0.120776 UTP + 0.074024 CTP + 0.033728 TTP + 0.003736 Acetyl-CoA + 0.008573 CoA + 0.0504848 L-Arginyl-tRNA + 0.0765566 L-Prolyl-tRNA(Pro) + 0.001041 FAD + 0.001408 Succinyl-CoA + 0.0160947 L-Cysteinyl-tRNA(Cys) + 0.0260067 L-Methionyl-tRNA + 0.001076 10-Formyltetrahydrofolate + 0.074024 GTP + 0.001076 5-10-Methylenetetrahydrofolate + 0.0695168 Gln-tRNA(Gln) + 0.0878717 L-Glutamyl-tRNA-Glu + 0.166772 Glycyl-tRNA(Gly) + 0.118381 L-Seryl-tRNA(Ser) + 0.0942921 L-Threonyl-tRNA(Thr) + 0.0238794 L-Histidyl-tRNA(His) + 0.000108673 1,2-Diacyl-3-beta-D-galactosyl-sn-glycerol (n-C14) + 2.2416e-05 Digalactosyl-diacylglycerol(n-C14) + 0.000999789 1,2-Diacyl-3-beta-D-galactosyl-sn-glycerol (n-C16) + 0.000206227 Digalactosyl-diacylglycerol(n-C16) + 0.000152142 1,2-Diacyl-3-beta-D-galactosyl-sn-glycerol (n-C16:1) + 3.13824e-05 Digalactosyl-diacylglycerol(n-C16:1) + 2.17345e-05 1,2-Diacyl-3-beta-D-galactosyl-sn-glycerol (n-C18:0) + 4.4832e-06 Digalactosyl-diacylglycerol(n-C18:0) + 8.69382e-05 1,2-Diacyl-3-beta-D-galactosyl-sn-glycerol (n-C18:1) + 1.79328e-05 Digalactosyl-diacylglycerol(n-C18:1) + 0.000108673 1,2-Diacyl-3-beta-D-galactosyl-sn-glycerol (n-C18:2) + 2.2416e-05 Digalactosyl-diacylglycerol(n-C18:2) + 0.000695505 1,2-Diacyl-3-beta-D-galactosyl-sn-glycerol (n-C18:3) + 0.000143462 Digalactosyl-diacylglycerol(n-C18:3) + 2.97684e-05 Phosphatidylglycerol (dioctadec-9-12-dienoyl, n-C18:2) + 0.000190518 Phosphatidylglycerol (dioctadec-9-12-15-trienoyl, n-C18:3) + 2.97684e-05 Phosphatidylglycerol ditetradecanoyl + 0.00027387 Phosphatidylglycerol dihexadecanoyl + 4.16758e-05 Phosphatidylglycerol dihexadec-9-enoyl + 5.95369e-06 Phosphatidylglycerol dioctadecanoyl + 2.38147e-05 Phosphatidylglycerol dioctadec-11-enoyl + 0.0746985 L-Lysyl-tRNA + 0.292671 dTDP-rhamnose + 0.000580869 Chlorophyll a + 0.000308517 (3Z)-Phycocyanobilin + 0.033728 dATP + 0.020672 dCTP + 0.020672 dGTP + 0.4114 Glycogen + 0.0354079 L-Tyrosyl-tRNA(Tyr) + 0.0488713 L-Phenylalanyl-tRNA(Phe) + 0.013654 L-Tryptophanyl-tRNA(Trp) + 0.111643 L-Isoleucyl-tRNA(Ile) + 0.164565 L-Leucyl-tRNA + 0.101207 L-Valyl-tRNA(Val) + 0.000657139 beta-Carotene + 0.000310088 Zeaxanthin + 0.000232391 (3R,2'S)-Myxol 2'-(2,4-di-O-methyl-alpha-L-fucoside) + 0.08798 Cyanophycin dimer + 1.84708e-05 Sulfoquinovosyldiacylglycerol (n-C14:0) + 0.000169931 Sulfoquinovosyldiacylglycerol (n-C16:0) + 2.58591e-05 Sulfoquinovosyldiacylglycerol (n-C16:1) + 3.69415e-06 Sulfoquinovosyldiacylglycerol (n-C18:0) + 1.47766e-05 Sulfoquinovosyldiacylglycerol (n-C18:1) + 1.84708e-05 Sulfoquinovosyldiacylglycerol (n-C18:2) + 0.000118213 Sulfoquinovosyldiacylglycerol (n-C18:3) + 0.000320229 Echinenone => 30 ADP + 30 Phosphate + 0.14358 tRNA(Ala) + 0.0727646 tRNA(Asn) + 0.0742772 tRNA(Asp) + 0.0504848 tRNA(Arg) + 0.0765566 tRNA(Pro) + 0.0160947 tRNA(Cys) + 0.0260067 tRNA(Met) + 0.0695168 tRNA(Gln) + 0.0878717 tRNA-Glu + 0.166772 tRNA(Gly) + 0.118381 tRNA(Ser) + 0.0942921 tRNA(Thr) + 0.0238794 tRNA(His) + 0.0746985 tRNA(Lys) + 0.0354079 tRNA(Tyr) + 0.0488713 tRNA(Phe) + 0.013654 tRNA(Trp) + 0.111643 tRNA(Ile) + 0.164565 tRNA(Leu) + 0.101207 tRNA(Val)

Biomass reaction Biomass Formation Dark Phase: 30 H2O + 0.01592 NAD + 0.0005083 NADH + 30.1208 ATP + 0.001715 AMP + 1.286e-05 NADP + 0.0007349 NADPH + 0.273906 L-Alanyl-tRNA + 0.138812 Asn-tRNA(Asn) + 0.141698 L-Aspartyl-tRNA(Asp) + 0.01531 UDP-glucose + 0.120776 UTP + 0.074024 CTP + 0.033728 TTP + 0.003736 Acetyl-CoA + 0.008573 CoA + 0.0963094 L-Arginyl-tRNA + 0.146046 L-Prolyl-tRNA(Pro) + 0.001041 FAD + 0.001408 Succinyl-CoA + 0.0307037 L-Cysteinyl-tRNA(Cys) + 0.0496129 L-Methionyl-tRNA + 0.001076 10-Formyltetrahydrofolate + 0.074024 GTP + 0.001076 5-10-Methylenetetrahydrofolate + 0.132617 Gln-tRNA(Gln) + 0.167632 L-Glutamyl-tRNA-Glu + 0.318149 Glycyl-tRNA(Gly) + 0.225835 L-Seryl-tRNA(Ser) + 0.17988 L-Threonyl-tRNA(Thr) + 0.0455546 L-Histidyl-tRNA(His) + 0.000108673 1,2-Diacyl-3-beta-D-galactosyl-sn-glycerol (n-C14) + 2.2416e-05 Digalactosyl-diacylglycerol(n-C14) + 0.000999789 1,2-Diacyl-3-beta-D-galactosyl-sn-glycerol (n-C16) + 0.000206227 Digalactosyl-diacylglycerol(n-C16) + 0.000152142 1,2-Diacyl-3-beta-D-galactosyl-sn-glycerol (n-C16:1) + 3.13824e-05 Digalactosyl-diacylglycerol(n-C16:1) + 2.17345e-05 1,2-Diacyl-3-beta-D-galactosyl-sn-glycerol (n-C18:0) + 4.4832e-06 Digalactosyl-diacylglycerol(n-C18:0) + 8.69382e-05 1,2-Diacyl-3-beta-D-galactosyl-sn-glycerol (n-C18:1) + 1.79328e-05 Digalactosyl-diacylglycerol(n-C18:1) + 0.000108673 1,2-Diacyl-3-beta-D-galactosyl-sn-glycerol (n-C18:2) + 2.2416e-05 Digalactosyl-diacylglycerol(n-C18:2) + 0.000695505 1,2-Diacyl-3-beta-D-galactosyl-sn-glycerol (n-C18:3) + 0.000143462 Digalactosyl-diacylglycerol(n-C18:3) + 2.97684e-05 Phosphatidylglycerol (dioctadec-9-12-dienoyl, n-C18:2) + 0.000190518 Phosphatidylglycerol (dioctadec-9-12-15-trienoyl, n-C18:3) + 2.97684e-05 Phosphatidylglycerol ditetradecanoyl + 0.00027387 Phosphatidylglycerol dihexadecanoyl + 4.16758e-05 Phosphatidylglycerol dihexadec-9-enoyl + 5.95369e-06 Phosphatidylglycerol dioctadecanoyl + 2.38147e-05 Phosphatidylglycerol dioctadec-11-enoyl + 0.142502 L-Lysyl-tRNA + 0.292671 dTDP-rhamnose + 0.00119755 Chlorophyll a + 0.000911914 (3Z)-Phycocyanobilin + 0.033728 dATP + 0.020672 dCTP + 0.020672 dGTP + 0.4114 Glycogen + 0.0675473 L-Tyrosyl-tRNA(Tyr) + 0.0932313 L-Phenylalanyl-tRNA(Phe) + 0.0260477 L-Tryptophanyl-tRNA(Trp) + 0.21298 L-Isoleucyl-tRNA(Ile) + 0.31394 L-Leucyl-tRNA + 0.193071 L-Valyl-tRNA(Val) + 0.000864265 beta-Carotene + 0.000407825 Zeaxanthin + 0.000305639 (3R,2'S)-Myxol 2'-(2,4-di-O-methyl-alpha-L-fucoside) + 0.08798 Cyanophycin dimer + 1.84708e-05 Sulfoquinovosyldiacylglycerol (n-C14:0) + 0.000169931 Sulfoquinovosyldiacylglycerol (n-C16:0) + 2.58591e-05 Sulfoquinovosyldiacylglycerol (n-C16:1) + 3.69415e-06 Sulfoquinovosyldiacylglycerol (n-C18:0) + 1.47766e-05 Sulfoquinovosyldiacylglycerol (n-C18:1) + 1.84708e-05 Sulfoquinovosyldiacylglycerol (n-C18:2) + 0.000118213 Sulfoquinovosyldiacylglycerol (n-C18:3) + 0.000421163 Echinenone => 30 ADP + 30 Phosphate + 0.273906 tRNA(Ala) + 0.138812 tRNA(Asn) + 0.141698 tRNA(Asp) + 0.0963094 tRNA(Arg) + 0.146046 tRNA(Pro) + 0.0307037 tRNA(Cys) + 0.0496129 tRNA(Met) + 0.132617 tRNA(Gln) + 0.167632 tRNA-Glu + 0.318149 tRNA(Gly) + 0.225835 tRNA(Ser) + 0.17988 tRNA(Thr) + 0.0455546 tRNA(His) + 0.142502 tRNA(Lys) + 0.0675473 tRNA(Tyr) + 0.0932313 tRNA(Phe) + 0.0260477 tRNA(Trp) + 0.21298 tRNA(Ile) + 0.31394 tRNA(Leu) + 0.193071 tRNA(Val)